# denileukin diftitox
Type: small molecule
Organism: Homo sapiens
Identifier: SID:125240988

Targets:
denileukin diftitox (small molecule) up-regulates the activity of IL2RA by chemical activation. PMID 15757436
denileukin diftitox (small molecule) up-regulates the activity of IL2RB by chemical activation. PMID 15757436
denileukin diftitox (small molecule) up-regulates the activity of IL2RG by chemical activation. PMID 15757436